Glycodeoxycholic Acid (part 7 of 10)
Homo sapiens, Comparative Toxicogenomics Database, MeSH D006002

- [Atazanavir Sulfate co-treated with Glycochenodeoxycholic Acid co-treated with Deoxycholic Acid co-treated with Chenodeoxycholic Acid co-treated with Glycodeoxycholic Acid co-treated with Glycocholic Acid] results in increased expression of MAFF mRNA (PMID 32152650)
- [Cyclosporine co-treated with Glycochenodeoxycholic Acid co-treated with Deoxycholic Acid co-treated with Chenodeoxycholic Acid co-treated with Glycodeoxycholic Acid co-treated with Glycocholic Acid] results in increased expression of MAFF mRNA (PMID 32152650)
- [Glycochenodeoxycholic Acid co-treated with Deoxycholic Acid co-treated with Chenodeoxycholic Acid co-treated with Glycodeoxycholic Acid co-treated with Glycocholic Acid co-treated with 6-hydroxy-5-((p- sulfophenyl)azo)-2-naphthalenesulfonic acid disodium salt] results in decreased expression of MAFF mRNA (PMID 33819548)
- [Glycochenodeoxycholic Acid co-treated with Deoxycholic Acid co-treated with Chenodeoxycholic Acid co-treated with Glycodeoxycholic Acid co-treated with Glycocholic Acid co-treated with Acetaminophen] results in increased expression of MAFF mRNA (PMID 33819548)
- [Glycochenodeoxycholic Acid co-treated with Deoxycholic Acid co-treated with Chenodeoxycholic Acid co-treated with Glycodeoxycholic Acid co-treated with Glycocholic Acid co-treated with Tartrazine] results in increased expression of MAFF mRNA (PMID 33819548)
- [Glycochenodeoxycholic Acid co-treated with Deoxycholic Acid co-treated with Chenodeoxycholic Acid co-treated with Glycodeoxycholic Acid co-treated with Glycocholic Acid] results in decreased expression of MAFF mRNA (PMID 33819548)
- [nefazodone co-treated with Glycochenodeoxycholic Acid co-treated with Deoxycholic Acid co-treated with Chenodeoxycholic Acid co-treated with Glycodeoxycholic Acid co-treated with Glycocholic Acid] results in increased expression of MAFF mRNA (PMID 32152650)
- [Cyclosporine co-treated with Glycochenodeoxycholic Acid co-treated with Deoxycholic Acid co-treated with Chenodeoxycholic Acid co-treated with Glycodeoxycholic Acid co-treated with Glycocholic Acid] results in increased expression of MAFG mRNA (PMID 32152650)
- [nefazodone co-treated with Glycochenodeoxycholic Acid co-treated with Deoxycholic Acid co-treated with Chenodeoxycholic Acid co-treated with Glycodeoxycholic Acid co-treated with Glycocholic Acid] results in increased expression of MAFG mRNA (PMID 32152650)
- [Cyclosporine co-treated with Glycochenodeoxycholic Acid co-treated with Deoxycholic Acid co-treated with Chenodeoxycholic Acid co-treated with Glycodeoxycholic Acid co-treated with Glycocholic Acid] results in increased expression of MAFK mRNA (PMID 32152650)
- [nefazodone co-treated with Glycochenodeoxycholic Acid co-treated with Deoxycholic Acid co-treated with Chenodeoxycholic Acid co-treated with Glycodeoxycholic Acid co-treated with Glycocholic Acid] results in increased expression of MAFK mRNA (PMID 32152650)
- [Atazanavir Sulfate co-treated with Glycochenodeoxycholic Acid co-treated with Deoxycholic Acid co-treated with Chenodeoxycholic Acid co-treated with Glycodeoxycholic Acid co-treated with Glycocholic Acid] results in increased expression of MAP1LC3B mRNA (PMID 32152650)
- [Cyclosporine co-treated with Glycochenodeoxycholic Acid co-treated with Deoxycholic Acid co-treated with Chenodeoxycholic Acid co-treated with Glycodeoxycholic Acid co-treated with Glycocholic Acid] results in increased expression of MAP1LC3B mRNA (PMID 32152650)
- [nefazodone co-treated with Glycochenodeoxycholic Acid co-treated with Deoxycholic Acid co-treated with Chenodeoxycholic Acid co-treated with Glycodeoxycholic Acid co-treated with Glycocholic Acid] results in increased expression of MAP1LC3B mRNA (PMID 32152650)
- [Cyclosporine co-treated with Glycochenodeoxycholic Acid co-treated with Deoxycholic Acid co-treated with Chenodeoxycholic Acid co-treated with Glycodeoxycholic Acid co-treated with Glycocholic Acid] results in increased expression of MAP2K1 mRNA (PMID 32152650)
- [Cyclosporine co-treated with Glycochenodeoxycholic Acid co-treated with Deoxycholic Acid co-treated with Chenodeoxycholic Acid co-treated with Glycodeoxycholic Acid co-treated with Glycocholic Acid] results in increased expression of MAP2K2 mRNA (PMID 32152650)
- [Glycochenodeoxycholic Acid co-treated with Deoxycholic Acid co-treated with Chenodeoxycholic Acid co-treated with Glycodeoxycholic Acid co-treated with Glycocholic Acid co-treated with Acetaminophen] results in increased expression of MAP2K2 mRNA (PMID 33819548)
- [Glycochenodeoxycholic Acid co-treated with Deoxycholic Acid co-treated with Chenodeoxycholic Acid co-treated with Glycodeoxycholic Acid co-treated with Glycocholic Acid co-treated with Tartrazine] results in increased expression of MAP2K2 mRNA (PMID 33819548)
- [Atazanavir Sulfate co-treated with Glycochenodeoxycholic Acid co-treated with Deoxycholic Acid co-treated with Chenodeoxycholic Acid co-treated with Glycodeoxycholic Acid co-treated with Glycocholic Acid] results in decreased expression of MAP2K6 mRNA (PMID 32152650)
- [Cyclosporine co-treated with Glycochenodeoxycholic Acid co-treated with Deoxycholic Acid co-treated with Chenodeoxycholic Acid co-treated with Glycodeoxycholic Acid co-treated with Glycocholic Acid] results in decreased expression of MAP2K6 mRNA (PMID 32152650)
- [Glycochenodeoxycholic Acid co-treated with Deoxycholic Acid co-treated with Chenodeoxycholic Acid co-treated with Glycodeoxycholic Acid co-treated with Glycocholic Acid co-treated with 6-hydroxy-5-((p- sulfophenyl)azo)-2-naphthalenesulfonic acid disodium salt] results in increased expression of MAP2K6 mRNA (PMID 33819548)
- [Glycochenodeoxycholic Acid co-treated with Deoxycholic Acid co-treated with Chenodeoxycholic Acid co-treated with Glycodeoxycholic Acid co-treated with Glycocholic Acid co-treated with Acetaminophen] results in decreased expression of MAP2K6 mRNA (PMID 33819548)
- [Glycochenodeoxycholic Acid co-treated with Deoxycholic Acid co-treated with Chenodeoxycholic Acid co-treated with Glycodeoxycholic Acid co-treated with Glycocholic Acid co-treated with Tartrazine] results in decreased expression of MAP2K6 mRNA (PMID 33819548)
- [Glycochenodeoxycholic Acid co-treated with Deoxycholic Acid co-treated with Chenodeoxycholic Acid co-treated with Glycodeoxycholic Acid co-treated with Glycocholic Acid co-treated with Triclosan] results in decreased expression of MAP2K6 mRNA (PMID 33819548)
- [nefazodone co-treated with Glycochenodeoxycholic Acid co-treated with Deoxycholic Acid co-treated with Chenodeoxycholic Acid co-treated with Glycodeoxycholic Acid co-treated with Glycocholic Acid] results in decreased expression of MAP2K6 mRNA (PMID 32152650)
- [Glycochenodeoxycholic Acid co-treated with Deoxycholic Acid co-treated with Chenodeoxycholic Acid co-treated with Glycodeoxycholic Acid co-treated with Glycocholic Acid co-treated with Acetaminophen] results in decreased expression of MAP3K5 mRNA (PMID 33819548)
- [Glycochenodeoxycholic Acid co-treated with Deoxycholic Acid co-treated with Chenodeoxycholic Acid co-treated with Glycodeoxycholic Acid co-treated with Glycocholic Acid co-treated with Tartrazine] results in increased expression of MAP3K5 mRNA (PMID 33819548)
- [Cyclosporine co-treated with Glycochenodeoxycholic Acid co-treated with Deoxycholic Acid co-treated with Chenodeoxycholic Acid co-treated with Glycodeoxycholic Acid co-treated with Glycocholic Acid] results in increased expression of MAPK9 mRNA (PMID 32152650)
- [Atazanavir Sulfate co-treated with Glycochenodeoxycholic Acid co-treated with Deoxycholic Acid co-treated with Chenodeoxycholic Acid co-treated with Glycodeoxycholic Acid co-treated with Glycocholic Acid] results in increased expression of MAPKAPK3 mRNA (PMID 32152650)
- [Cyclosporine co-treated with Glycochenodeoxycholic Acid co-treated with Deoxycholic Acid co-treated with Chenodeoxycholic Acid co-treated with Glycodeoxycholic Acid co-treated with Glycocholic Acid] results in increased expression of MAPKAPK3 mRNA (PMID 32152650)
- [Glycochenodeoxycholic Acid co-treated with Deoxycholic Acid co-treated with Chenodeoxycholic Acid co-treated with Glycodeoxycholic Acid co-treated with Glycocholic Acid co-treated with Acetaminophen] results in increased expression of MAPKAPK3 mRNA (PMID 33819548)
- [Glycochenodeoxycholic Acid co-treated with Deoxycholic Acid co-treated with Chenodeoxycholic Acid co-treated with Glycodeoxycholic Acid co-treated with Glycocholic Acid co-treated with Tartrazine] results in increased expression of MAPKAPK3 mRNA (PMID 33819548)
- [nefazodone co-treated with Glycochenodeoxycholic Acid co-treated with Deoxycholic Acid co-treated with Chenodeoxycholic Acid co-treated with Glycodeoxycholic Acid co-treated with Glycocholic Acid] results in increased expression of MAPKAPK3 mRNA (PMID 32152650)
- [6-hydroxy-5-((p- sulfophenyl)azo)-2-naphthalenesulfonic acid disodium salt co-treated with Glycochenodeoxycholic Acid co-treated with Deoxycholic Acid co-treated with Chenodeoxycholic Acid co-treated with Glycodeoxycholic Acid co-treated with Glycocholic Acid] results in decreased expression of MCTP1 mRNA (PMID 34589561)
- [Tartrazine co-treated with Glycochenodeoxycholic Acid co-treated with Deoxycholic Acid co-treated with Chenodeoxycholic Acid co-treated with Glycodeoxycholic Acid co-treated with Glycocholic Acid] results in increased expression of MEDAG mRNA (PMID 34589561)
- [Glycochenodeoxycholic Acid co-treated with Deoxycholic Acid co-treated with Chenodeoxycholic Acid co-treated with Glycodeoxycholic Acid co-treated with Glycocholic Acid] results in increased expression of MFSD2A mRNA (PMID 34589561)
- [Glycochenodeoxycholic Acid co-treated with Deoxycholic Acid co-treated with Chenodeoxycholic Acid co-treated with Glycodeoxycholic Acid co-treated with Glycocholic Acid co-treated with 6-hydroxy-5-((p- sulfophenyl)azo)-2-naphthalenesulfonic acid disodium salt] results in increased expression of MGST1 mRNA (PMID 33819548)
- [Glycochenodeoxycholic Acid co-treated with Deoxycholic Acid co-treated with Chenodeoxycholic Acid co-treated with Glycodeoxycholic Acid co-treated with Glycocholic Acid co-treated with Acetaminophen] results in decreased expression of MGST1 mRNA (PMID 33819548)
- [Glycochenodeoxycholic Acid co-treated with Deoxycholic Acid co-treated with Chenodeoxycholic Acid co-treated with Glycodeoxycholic Acid co-treated with Glycocholic Acid co-treated with Tartrazine] results in increased expression of MGST1 mRNA (PMID 33819548)
- [Cyclosporine co-treated with Glycochenodeoxycholic Acid co-treated with Deoxycholic Acid co-treated with Chenodeoxycholic Acid co-treated with Glycodeoxycholic Acid co-treated with Glycocholic Acid] results in decreased expression of MGST2 mRNA (PMID 32152650)
- [Glycochenodeoxycholic Acid co-treated with Deoxycholic Acid co-treated with Chenodeoxycholic Acid co-treated with Glycodeoxycholic Acid co-treated with Glycocholic Acid co-treated with Acetaminophen] results in decreased expression of MGST2 mRNA (PMID 33819548)
- [Glycochenodeoxycholic Acid co-treated with Deoxycholic Acid co-treated with Chenodeoxycholic Acid co-treated with Glycodeoxycholic Acid co-treated with Glycocholic Acid co-treated with Cyclosporine] results in decreased expression of MGST2 mRNA (PMID 33819548)
- [Glycochenodeoxycholic Acid co-treated with Deoxycholic Acid co-treated with Chenodeoxycholic Acid co-treated with Glycodeoxycholic Acid co-treated with Glycocholic Acid co-treated with nefazodone] results in decreased expression of MGST2 mRNA (PMID 33819548)
- [nefazodone co-treated with Glycochenodeoxycholic Acid co-treated with Deoxycholic Acid co-treated with Chenodeoxycholic Acid co-treated with Glycodeoxycholic Acid co-treated with Glycocholic Acid] results in decreased expression of MGST2 mRNA (PMID 32152650)
- [Atazanavir Sulfate co-treated with Glycochenodeoxycholic Acid co-treated with Deoxycholic Acid co-treated with Chenodeoxycholic Acid co-treated with Glycodeoxycholic Acid co-treated with Glycocholic Acid] results in increased expression of MLKL mRNA (PMID 32152650)
- [Cyclosporine co-treated with Glycochenodeoxycholic Acid co-treated with Deoxycholic Acid co-treated with Chenodeoxycholic Acid co-treated with Glycodeoxycholic Acid co-treated with Glycocholic Acid] results in increased expression of MLKL mRNA (PMID 32152650)
- [Glycochenodeoxycholic Acid co-treated with Deoxycholic Acid co-treated with Chenodeoxycholic Acid co-treated with Glycodeoxycholic Acid co-treated with Glycocholic Acid co-treated with Acetaminophen] results in decreased expression of MLKL mRNA (PMID 33819548)
- [Glycochenodeoxycholic Acid co-treated with Deoxycholic Acid co-treated with Chenodeoxycholic Acid co-treated with Glycodeoxycholic Acid co-treated with Glycocholic Acid co-treated with Atazanavir Sulfate] results in increased expression of MLKL mRNA (PMID 33819548)
- [Glycochenodeoxycholic Acid co-treated with Deoxycholic Acid co-treated with Chenodeoxycholic Acid co-treated with Glycodeoxycholic Acid co-treated with Glycocholic Acid co-treated with Cyclosporine] results in increased expression of MLKL mRNA (PMID 33819548)
- [Glycochenodeoxycholic Acid co-treated with Deoxycholic Acid co-treated with Chenodeoxycholic Acid co-treated with Glycodeoxycholic Acid co-treated with Glycocholic Acid co-treated with Tartrazine] results in increased expression of MLKL mRNA (PMID 33819548)
- [nefazodone co-treated with Glycochenodeoxycholic Acid co-treated with Deoxycholic Acid co-treated with Chenodeoxycholic Acid co-treated with Glycodeoxycholic Acid co-treated with Glycocholic Acid] results in increased expression of MLKL mRNA (PMID 32152650)
- [Tartrazine co-treated with Glycochenodeoxycholic Acid co-treated with Deoxycholic Acid co-treated with Chenodeoxycholic Acid co-treated with Glycodeoxycholic Acid co-treated with Glycocholic Acid] results in increased expression of MMP1 mRNA (PMID 34589561)
- [Acetaminophen co-treated with Glycochenodeoxycholic Acid co-treated with Deoxycholic Acid co-treated with Chenodeoxycholic Acid co-treated with Glycodeoxycholic Acid co-treated with Glycocholic Acid] results in increased expression of MMP10 mRNA (PMID 34589561)
- [Glycochenodeoxycholic Acid co-treated with Deoxycholic Acid co-treated with Chenodeoxycholic Acid co-treated with Glycodeoxycholic Acid co-treated with Glycocholic Acid] results in increased expression of MMP10 mRNA (PMID 34589561)
- [Tartrazine co-treated with Glycochenodeoxycholic Acid co-treated with Deoxycholic Acid co-treated with Chenodeoxycholic Acid co-treated with Glycodeoxycholic Acid co-treated with Glycocholic Acid] results in increased expression of MMP10 mRNA (PMID 34589561)
- [Triclosan co-treated with Glycochenodeoxycholic Acid co-treated with Deoxycholic Acid co-treated with Chenodeoxycholic Acid co-treated with Glycodeoxycholic Acid co-treated with Glycocholic Acid] results in increased expression of MMP10 mRNA (PMID 34589561)
- [Glycochenodeoxycholic Acid co-treated with Deoxycholic Acid co-treated with Chenodeoxycholic Acid co-treated with Glycodeoxycholic Acid co-treated with Glycocholic Acid co-treated with Acetaminophen] results in decreased expression of MMUT mRNA (PMID 33819548)
- [Glycochenodeoxycholic Acid co-treated with Deoxycholic Acid co-treated with Chenodeoxycholic Acid co-treated with Glycodeoxycholic Acid co-treated with Glycocholic Acid co-treated with Atazanavir Sulfate] results in decreased expression of MMUT mRNA (PMID 33819548)
- [Glycochenodeoxycholic Acid co-treated with Deoxycholic Acid co-treated with Chenodeoxycholic Acid co-treated with Glycodeoxycholic Acid co-treated with Glycocholic Acid co-treated with Cyclosporine] results in decreased expression of MMUT mRNA (PMID 33819548)
- [Glycochenodeoxycholic Acid co-treated with Deoxycholic Acid co-treated with Chenodeoxycholic Acid co-treated with Glycodeoxycholic Acid co-treated with Glycocholic Acid co-treated with nefazodone] results in decreased expression of MMUT mRNA (PMID 33819548)
- [Glycochenodeoxycholic Acid co-treated with Deoxycholic Acid co-treated with Chenodeoxycholic Acid co-treated with Glycodeoxycholic Acid co-treated with Glycocholic Acid co-treated with Tartrazine] results in decreased expression of MMUT mRNA (PMID 33819548)
- [Glycochenodeoxycholic Acid co-treated with Deoxycholic Acid co-treated with Chenodeoxycholic Acid co-treated with Glycodeoxycholic Acid co-treated with Glycocholic Acid] results in decreased expression of MMUT mRNA (PMID 33819548)
- [Glycochenodeoxycholic Acid co-treated with Deoxycholic Acid co-treated with Chenodeoxycholic Acid co-treated with Glycodeoxycholic Acid co-treated with Glycocholic Acid] results in decreased expression of MRC1 mRNA (PMID 34589561)
- [Triclosan co-treated with Glycochenodeoxycholic Acid co-treated with Deoxycholic Acid co-treated with Chenodeoxycholic Acid co-treated with Glycodeoxycholic Acid co-treated with Glycocholic Acid] results in decreased expression of MRC1 mRNA (PMID 34589561)
- [Glycochenodeoxycholic Acid co-treated with Deoxycholic Acid co-treated with Chenodeoxycholic Acid co-treated with Glycodeoxycholic Acid co-treated with Glycocholic Acid co-treated with 6-hydroxy-5-((p- sulfophenyl)azo)-2-naphthalenesulfonic acid disodium salt] results in decreased expression of MTTP mRNA (PMID 33819548)
- [Glycochenodeoxycholic Acid co-treated with Deoxycholic Acid co-treated with Chenodeoxycholic Acid co-treated with Glycodeoxycholic Acid co-treated with Glycocholic Acid co-treated with Acetaminophen] results in decreased expression of MTTP mRNA (PMID 33819548)
- [Glycochenodeoxycholic Acid co-treated with Deoxycholic Acid co-treated with Chenodeoxycholic Acid co-treated with Glycodeoxycholic Acid co-treated with Glycocholic Acid co-treated with Atazanavir Sulfate] results in decreased expression of MTTP mRNA (PMID 33819548)
- [Glycochenodeoxycholic Acid co-treated with Deoxycholic Acid co-treated with Chenodeoxycholic Acid co-treated with Glycodeoxycholic Acid co-treated with Glycocholic Acid co-treated with Cyclosporine] results in decreased expression of MTTP mRNA (PMID 33819548)
- [Glycochenodeoxycholic Acid co-treated with Deoxycholic Acid co-treated with Chenodeoxycholic Acid co-treated with Glycodeoxycholic Acid co-treated with Glycocholic Acid co-treated with nefazodone] results in decreased expression of MTTP mRNA (PMID 33819548)
- [Glycochenodeoxycholic Acid co-treated with Deoxycholic Acid co-treated with Chenodeoxycholic Acid co-treated with Glycodeoxycholic Acid co-treated with Glycocholic Acid co-treated with Tartrazine] results in decreased expression of MTTP mRNA (PMID 33819548)
- [Glycochenodeoxycholic Acid co-treated with Deoxycholic Acid co-treated with Chenodeoxycholic Acid co-treated with Glycodeoxycholic Acid co-treated with Glycocholic Acid] results in decreased expression of MTTP mRNA (PMID 33819548)
- [Tartrazine co-treated with Glycochenodeoxycholic Acid co-treated with Deoxycholic Acid co-treated with Chenodeoxycholic Acid co-treated with Glycodeoxycholic Acid co-treated with Glycocholic Acid] results in decreased expression of MTTP mRNA (PMID 34589561)
- [Triclosan co-treated with Glycochenodeoxycholic Acid co-treated with Deoxycholic Acid co-treated with Chenodeoxycholic Acid co-treated with Glycodeoxycholic Acid co-treated with Glycocholic Acid] results in increased expression of MX1 mRNA (PMID 34589561)
- [Triclosan co-treated with Glycochenodeoxycholic Acid co-treated with Deoxycholic Acid co-treated with Chenodeoxycholic Acid co-treated with Glycodeoxycholic Acid co-treated with Glycocholic Acid] results in increased expression of MX2 mRNA (PMID 34589561)
- [6-hydroxy-5-((p- sulfophenyl)azo)-2-naphthalenesulfonic acid disodium salt co-treated with Glycochenodeoxycholic Acid co-treated with Deoxycholic Acid co-treated with Chenodeoxycholic Acid co-treated with Glycodeoxycholic Acid co-treated with Glycocholic Acid] results in increased expression of MYOT mRNA (PMID 34589561)
- [Glycochenodeoxycholic Acid co-treated with Deoxycholic Acid co-treated with Chenodeoxycholic Acid co-treated with Glycodeoxycholic Acid co-treated with Glycocholic Acid] results in increased expression of NCF2 mRNA (PMID 34589561)
- [Acetaminophen co-treated with Glycochenodeoxycholic Acid co-treated with Deoxycholic Acid co-treated with Chenodeoxycholic Acid co-treated with Glycodeoxycholic Acid co-treated with Glycocholic Acid] results in increased expression of NEBL mRNA (PMID 34589561)
- [6-hydroxy-5-((p- sulfophenyl)azo)-2-naphthalenesulfonic acid disodium salt co-treated with Glycochenodeoxycholic Acid co-treated with Deoxycholic Acid co-treated with Chenodeoxycholic Acid co-treated with Glycodeoxycholic Acid co-treated with Glycocholic Acid] results in increased expression of NEFL mRNA (PMID 34589561)
- [Glycochenodeoxycholic Acid co-treated with Deoxycholic Acid co-treated with Chenodeoxycholic Acid co-treated with Glycodeoxycholic Acid co-treated with Glycocholic Acid] results in increased expression of NEFL mRNA (PMID 34589561)
- [Glycochenodeoxycholic Acid co-treated with Deoxycholic Acid co-treated with Chenodeoxycholic Acid co-treated with Glycodeoxycholic Acid co-treated with Glycocholic Acid co-treated with Atazanavir Sulfate] results in increased expression of NFXL1 mRNA (PMID 33819548)
- [Glycochenodeoxycholic Acid co-treated with Deoxycholic Acid co-treated with Chenodeoxycholic Acid co-treated with Glycodeoxycholic Acid co-treated with Glycocholic Acid co-treated with Cyclosporine] results in increased expression of NFXL1 mRNA (PMID 33819548)
- [Glycochenodeoxycholic Acid co-treated with Deoxycholic Acid co-treated with Chenodeoxycholic Acid co-treated with Glycodeoxycholic Acid co-treated with Glycocholic Acid co-treated with nefazodone] results in increased expression of NFXL1 mRNA (PMID 33819548)
- [Cyclosporine co-treated with Glycochenodeoxycholic Acid co-treated with Deoxycholic Acid co-treated with Chenodeoxycholic Acid co-treated with Glycodeoxycholic Acid co-treated with Glycocholic Acid] results in decreased expression of NQO1 mRNA (PMID 32152650)
- [Cyclosporine co-treated with Glycochenodeoxycholic Acid co-treated with Deoxycholic Acid co-treated with Chenodeoxycholic Acid co-treated with Glycodeoxycholic Acid co-treated with Glycocholic Acid] results in increased expression of NQO2 mRNA (PMID 32152650)
- [Glycochenodeoxycholic Acid co-treated with Deoxycholic Acid co-treated with Chenodeoxycholic Acid co-treated with Glycodeoxycholic Acid co-treated with Glycocholic Acid co-treated with Acetaminophen] results in decreased expression of NR0B2 mRNA (PMID 33819548)
- [Glycochenodeoxycholic Acid co-treated with Deoxycholic Acid co-treated with Chenodeoxycholic Acid co-treated with Glycodeoxycholic Acid co-treated with Glycocholic Acid co-treated with Tartrazine] results in decreased expression of NR0B2 mRNA (PMID 33819548)
- [Glycochenodeoxycholic Acid co-treated with Deoxycholic Acid co-treated with Chenodeoxycholic Acid co-treated with Glycodeoxycholic Acid co-treated with Glycocholic Acid co-treated with Triclosan] results in increased expression of NR0B2 mRNA (PMID 33819548)
- [Glycochenodeoxycholic Acid co-treated with Deoxycholic Acid co-treated with Chenodeoxycholic Acid co-treated with Glycodeoxycholic Acid co-treated with Glycocholic Acid] results in increased expression of NR0B2 mRNA (PMID 33819548)
- [Glycochenodeoxycholic Acid co-treated with Deoxycholic Acid co-treated with Chenodeoxycholic Acid co-treated with Glycodeoxycholic Acid co-treated with Glycocholic Acid co-treated with Cyclosporine] results in increased expression of NR1H2 mRNA (PMID 33819548)
- [Glycochenodeoxycholic Acid co-treated with Deoxycholic Acid co-treated with Chenodeoxycholic Acid co-treated with Glycodeoxycholic Acid co-treated with Glycocholic Acid co-treated with nefazodone] results in increased expression of NR1H2 mRNA (PMID 33819548)
- [Glycochenodeoxycholic Acid co-treated with Deoxycholic Acid co-treated with Chenodeoxycholic Acid co-treated with Glycodeoxycholic Acid co-treated with Glycocholic Acid co-treated with Acetaminophen] results in decreased expression of NR1H3 mRNA (PMID 33819548)
- [Glycochenodeoxycholic Acid co-treated with Deoxycholic Acid co-treated with Chenodeoxycholic Acid co-treated with Glycodeoxycholic Acid co-treated with Glycocholic Acid co-treated with Atazanavir Sulfate] results in decreased expression of NR1H3 mRNA (PMID 33819548)
- [Glycochenodeoxycholic Acid co-treated with Deoxycholic Acid co-treated with Chenodeoxycholic Acid co-treated with Glycodeoxycholic Acid co-treated with Glycocholic Acid co-treated with Cyclosporine] results in decreased expression of NR1H3 mRNA (PMID 33819548)
- [Glycochenodeoxycholic Acid co-treated with Deoxycholic Acid co-treated with Chenodeoxycholic Acid co-treated with Glycodeoxycholic Acid co-treated with Glycocholic Acid co-treated with nefazodone] results in decreased expression of NR1H3 mRNA (PMID 33819548)
- [Atazanavir Sulfate co-treated with Glycochenodeoxycholic Acid co-treated with Deoxycholic Acid co-treated with Chenodeoxycholic Acid co-treated with Glycodeoxycholic Acid co-treated with Glycocholic Acid] results in decreased expression of NR1H4 mRNA (PMID 32152650)
- [Cyclosporine co-treated with Glycochenodeoxycholic Acid co-treated with Deoxycholic Acid co-treated with Chenodeoxycholic Acid co-treated with Glycodeoxycholic Acid co-treated with Glycocholic Acid] results in decreased expression of NR1H4 mRNA (PMID 32152650)
- [Glycochenodeoxycholic Acid co-treated with Deoxycholic Acid co-treated with Chenodeoxycholic Acid co-treated with Glycodeoxycholic Acid co-treated with Glycocholic Acid co-treated with Acetaminophen] results in decreased expression of NR1H4 mRNA (PMID 33819548)
- [Glycochenodeoxycholic Acid co-treated with Deoxycholic Acid co-treated with Chenodeoxycholic Acid co-treated with Glycodeoxycholic Acid co-treated with Glycocholic Acid co-treated with Tartrazine] results in decreased expression of NR1H4 mRNA (PMID 33819548)
- [Glycochenodeoxycholic Acid co-treated with Deoxycholic Acid co-treated with Chenodeoxycholic Acid co-treated with Glycodeoxycholic Acid co-treated with Glycocholic Acid co-treated with Triclosan] results in decreased expression of NR1H4 mRNA (PMID 33819548)
- [nefazodone co-treated with Glycochenodeoxycholic Acid co-treated with Deoxycholic Acid co-treated with Chenodeoxycholic Acid co-treated with Glycodeoxycholic Acid co-treated with Glycocholic Acid] results in decreased expression of NR1H4 mRNA (PMID 32152650)
- [Atazanavir Sulfate co-treated with Glycochenodeoxycholic Acid co-treated with Deoxycholic Acid co-treated with Chenodeoxycholic Acid co-treated with Glycodeoxycholic Acid co-treated with Glycocholic Acid] results in decreased expression of NR1I2 mRNA (PMID 32152650)
- [Cyclosporine co-treated with Glycochenodeoxycholic Acid co-treated with Deoxycholic Acid co-treated with Chenodeoxycholic Acid co-treated with Glycodeoxycholic Acid co-treated with Glycocholic Acid] results in decreased expression of NR1I2 mRNA (PMID 32152650)
- [Glycochenodeoxycholic Acid co-treated with Deoxycholic Acid co-treated with Chenodeoxycholic Acid co-treated with Glycodeoxycholic Acid co-treated with Glycocholic Acid co-treated with Acetaminophen] results in decreased expression of NR1I2 mRNA (PMID 33819548)
- [Glycochenodeoxycholic Acid co-treated with Deoxycholic Acid co-treated with Chenodeoxycholic Acid co-treated with Glycodeoxycholic Acid co-treated with Glycocholic Acid co-treated with Tartrazine] results in decreased expression of NR1I2 mRNA (PMID 33819548)
- [Atazanavir Sulfate co-treated with Glycochenodeoxycholic Acid co-treated with Deoxycholic Acid co-treated with Chenodeoxycholic Acid co-treated with Glycodeoxycholic Acid co-treated with Glycocholic Acid] results in decreased expression of NR1I3 mRNA (PMID 32152650)
- [Cyclosporine co-treated with Glycochenodeoxycholic Acid co-treated with Deoxycholic Acid co-treated with Chenodeoxycholic Acid co-treated with Glycodeoxycholic Acid co-treated with Glycocholic Acid] results in decreased expression of NR1I3 mRNA (PMID 32152650)
- [Glycochenodeoxycholic Acid co-treated with Deoxycholic Acid co-treated with Chenodeoxycholic Acid co-treated with Glycodeoxycholic Acid co-treated with Glycocholic Acid co-treated with Acetaminophen] results in decreased expression of NR1I3 mRNA (PMID 33819548)
- [Glycochenodeoxycholic Acid co-treated with Deoxycholic Acid co-treated with Chenodeoxycholic Acid co-treated with Glycodeoxycholic Acid co-treated with Glycocholic Acid co-treated with Tartrazine] results in decreased expression of NR1I3 mRNA (PMID 33819548)
- [Glycochenodeoxycholic Acid co-treated with Deoxycholic Acid co-treated with Chenodeoxycholic Acid co-treated with Glycodeoxycholic Acid co-treated with Glycocholic Acid co-treated with Triclosan] results in decreased expression of NR1I3 mRNA (PMID 33819548)
- [nefazodone co-treated with Glycochenodeoxycholic Acid co-treated with Deoxycholic Acid co-treated with Chenodeoxycholic Acid co-treated with Glycodeoxycholic Acid co-treated with Glycocholic Acid] results in decreased expression of NR1I3 mRNA (PMID 32152650)
- [Triclosan co-treated with Glycochenodeoxycholic Acid co-treated with Deoxycholic Acid co-treated with Chenodeoxycholic Acid co-treated with Glycodeoxycholic Acid co-treated with Glycocholic Acid] results in increased expression of OAS1 mRNA (PMID 34589561)
- [Triclosan co-treated with Glycochenodeoxycholic Acid co-treated with Deoxycholic Acid co-treated with Chenodeoxycholic Acid co-treated with Glycodeoxycholic Acid co-treated with Glycocholic Acid] results in increased expression of OAS2 mRNA (PMID 34589561)
- [Triclosan co-treated with Glycochenodeoxycholic Acid co-treated with Deoxycholic Acid co-treated with Chenodeoxycholic Acid co-treated with Glycodeoxycholic Acid co-treated with Glycocholic Acid] results in increased expression of OASL mRNA (PMID 34589561)
